Gluconeogenesis in Colwellia psychrerythraea (strain 34H / ATCC BAA-681) (Vibrio psychroerythus)

Class: Carbohydrate biosynthesis

Member: Fructose-1,6-bisphosphatase class 1, gene fbp (CPS_4614), UniProt Q47VB1, EC 3.1.3.11
  beta-D-fructose 1,6-bisphosphate + H2O = beta-D-fructose 6-phosphate + phosphate [RHEA:11064]
  Cofactors: Mg(2+)
  Location: Cytoplasm
  Evidence for the pathway: by sequence model
Member: Phosphoenolpyruvate carboxykinase (ATP), gene pckA (CPS_4595), UniProt Q47VD0, EC 4.1.1.49
  oxaloacetate + ATP = phosphoenolpyruvate + ADP + CO2 [RHEA:18617]
  Cofactors: Mn(2+)
  Location: Cytoplasm
  Evidence for the pathway: by sequence model
Member: Glucose-6-phosphate isomerase 1, gene pgi1 (CPS_1020), UniProt Q487J6, EC 5.3.1.9
  alpha-D-glucose 6-phosphate = beta-D-fructose 6-phosphate [RHEA:11816]
  Location: Cytoplasm
  Evidence for the pathway: by sequence model
Member: Glucose-6-phosphate isomerase 2, gene pgi2 (CPS_2108), UniProt Q483D3, EC 5.3.1.9
  alpha-D-glucose 6-phosphate = beta-D-fructose 6-phosphate [RHEA:11816]
  Location: Cytoplasm
  Evidence for the pathway: by sequence model
Member: Triosephosphate isomerase, gene tpiA (CPS_3448), UniProt Q47YJ8, EC 5.3.1.1
  D-glyceraldehyde 3-phosphate = dihydroxyacetone phosphate [RHEA:18585]
  Location: Cytoplasm
  Function: Involved in the gluconeogenesis. Catalyzes stereospecifically the conversion of dihydroxyacetone phosphate (DHAP) to D-glyceraldehyde-3-phosphate (G3P).
  Evidence for the pathway: by sequence model
